Metabolic pathway for vitamin D3synthesis in mammals
Combination of Oral Vitamin D3 with Photodynamic Therapy Enhances Tumor Cell Death in a Murine Model of Cutaneous Squamous Cell Carcinoma. Sanjay Anand, et al. Photochem Photobiol. ;90(5):1126-1135. PMC4186664, F1

Metabolic pathway for vitamin D3synthesis in mammals. Cholecalciferol (D3), its precursor (Pre-D3), and its downstream metabolites are shown within boxes. Enzymes that regulate each step are noted, and feedback regulation is indicated by the curved arrows [see references (–) for details].

Text mining of the figure suggests these Mus musculus genes: Cyp27b1, Dh, Cyp24a1
